SFK1, Sfk1p (Saccharomyces cerevisiae S288c)

Lipid-related gene in the LIPID MAPS Proteome Database (LMP007120). Gene ID 853815. UniProt P35735.

Synonyms: -
Alternate names: Sfk1p
Function: May control the production of phosphatidylinositol 4- phosphate (PI4P) by the STT4 PI 4-kinase. Mediates proper localization of STT4 to the plasma membrane. {ECO:0000269 PubMed:12015967}.
Similarity: Belongs to the SFK1 family. {ECO:0000305}.
Subcellular Location: Cell membrane {ECO:0000269 PubMed:12015967, ECO:0000269 PubMed:14562095}; Multi-pass membrane protein {ECO:0000269 PubMed:12015967, ECO:0000269 PubMed:14562095}.
GO process: actin cytoskeleton organization (IGI); inositol lipid-mediated signaling (IGI); lipid metabolic process (IEA); vacuole organization (IGI)
GO component: integral component of membrane (IEA); plasma membrane (IDA)
Domains: Frag1/DRAM/Sfk1